CIAO1 (Homo sapiens): relations recorded in Comparative Toxicogenomics Database

CIAO1 is affected by Arsenic Trioxide [PMID 30093655]; all-trans-retinoic acid [PMID 17218384, 30093655]; benzo[a]pyrene [PMID 27901495]; cobalt dichloride [PMID 19376846]; copper(II) sulfate [PMID 19549813]; cyclosporin A [PMID 25562108]; ivermectin [PMID 32959892].